exoenzyme C3, Clostridium botulinum
Rattus norvegicus, Comparative Toxicogenomics Database, MeSH C063007

Exoenzyme C3, Clostridium botulinum results in increased expression of mRNA:
- Pparg (PMID 20578043)

Interactions in context:
- exoenzyme C3, Clostridium botulinum inhibits the reaction [lysophosphatidic acid results in increased phosphorylation of AKT1 protein] (PMID 14769825)
- exoenzyme C3, Clostridium botulinum inhibits the reaction [lead titanate zirconate results in decreased expression of CDC42 protein] (PMID 24203571)
- exoenzyme C3, Clostridium botulinum inhibits the reaction [lead titanate zirconate results in decreased expression of DCC protein] (PMID 24203571)
- exoenzyme C3, Clostridium botulinum inhibits the reaction [lysophosphatidic acid results in increased phosphorylation of EIF4EBP1 protein] (PMID 14769825)
- exoenzyme C3, Clostridium botulinum inhibits the reaction [Aldosterone results in increased expression of IL18 mRNA] (PMID 18660453)
- exoenzyme C3, Clostridium botulinum inhibits the reaction [methylmercuric chloride results in decreased expression of MAPT protein] (PMID 20869980)
- exoenzyme C3, Clostridium botulinum inhibits the reaction [lead titanate zirconate results in decreased expression of NTN1 protein] (PMID 24203571)
- exoenzyme C3, Clostridium botulinum inhibits the reaction [lead titanate zirconate results in decreased expression of RAC1 protein] (PMID 24203571)
- exoenzyme C3, Clostridium botulinum inhibits the reaction [lead titanate zirconate results in increased expression of RHOA protein] (PMID 24203571)
- exoenzyme C3, Clostridium botulinum inhibits the reaction [lysophosphatidic acid results in increased phosphorylation of RPS6KB1 protein] (PMID 14769825)
- exoenzyme C3, Clostridium botulinum inhibits the reaction [Glucose results in increased cleavage of SREBF1 protein] (PMID 22031849)
- exoenzyme C3, Clostridium botulinum inhibits the reaction [imidacloprid results in increased expression of TH mRNA] (PMID 29246838)
- exoenzyme C3, Clostridium botulinum inhibits the reaction [Nicotine results in increased expression of TH mRNA] (PMID 29246838)
- [N-(2-(4-bromocinnamylamino)ethyl)-5-isoquinolinesulfonamide co-treated with exoenzyme C3, Clostridium botulinum] inhibits the reaction [imidacloprid results in increased expression of TH mRNA] (PMID 29246838)
- [N-(2-(4-bromocinnamylamino)ethyl)-5-isoquinolinesulfonamide co-treated with exoenzyme C3, Clostridium botulinum] inhibits the reaction [Nicotine results in increased expression of TH mRNA] (PMID 29246838)

Effects on cell and tissue processes:
- exoenzyme C3, Clostridium botulinum inhibits the reaction [methylmercuric chloride results in decreased axonogenesis], in Cerebral Cortex, Neurons, Cells, Cultured (PMID 20869980)
- [exoenzyme C3, Clostridium botulinum results in decreased activity of RHOA protein] inhibits the reaction [EDN1 protein results in increased cell population proliferation], in Basilar Artery, Muscle, Smooth, Vascular, Myocytes, Smooth Muscle, Cells, Cultured (PMID 20644009)
- exoenzyme C3, Clostridium botulinum results in decreased monoatomic ion transport, in Basilar Artery, Muscle, Smooth, Vascular, Myocytes, Smooth Muscle, Cells, Cultured (PMID 20644009)
- exoenzyme C3, Clostridium botulinum inhibits the reaction [methylmercuric chloride results in increased positive regulation of neuron apoptotic process], in Cerebral Cortex, Neurons, Cells, Cultured (PMID 20869980)
- exoenzyme C3, Clostridium botulinum results in decreased regulation of monoatomic ion transmembrane transporter activity, in Basilar Artery, Muscle, Smooth, Vascular, Myocytes, Smooth Muscle, Cells, Cultured (PMID 20644009)
